EC 1.2.1.105: 2-oxoglutarate dehydrogenase system (BRENDA) (part 3 of 6)

Activators (+):
- acetyl-CoA activates, 2-oxoglutarate dehydrogenase complex; [Brevibacterium] flavum [Shiio 1980]
- ADP; Escherichia coli, Homo sapiens, Rattus norvegicus, Sus scrofa, Bos taurus, Solanum tuberosum, Columba livia [Strumilo 2005]
- ADP (presence of ADP decreases the Km value about 2fold, 50% of maximum activation at 0.07 mM); Sus scrofa [Strumilo 2015]
- ADP (stimulates); Homo sapiens, Saccharomyces cerevisiae [Gibson 2000]
- ADP (stimulates 2-oxoglutarate dehydrogenase complex); Acinetobacter sp. [Weitzman 1972]
- ADP stimulates 2-oxoglutarate dehydrogenase complex; Acinetobacter lwoffii [Parker 1973]
- AMP (enhances the rate of succinylation of the enzyme complex); Komagataeibacter xylinus [De Kok 1980]
- AMP (stimulates 2-oxoglutarate dehydrogenase complex); Dictyostelium discoideum, Komagataeibacter xylinus, Acinetobacter sp. [Heckert 1989, Kornfeld 1977, Weitzman 1972]
- AMP stimulates 2-oxoglutarate dehydrogenase complex; Acinetobacter lwoffii [Parker 1973]
- Cys (activates, 2-oxoglutarate dehydrogenase complex); Saccharomyces cerevisiae [Hirabayashi 1971]
- Cys activates, 2-oxoglutarate dehydrogenase complex; [Brevibacterium] flavum [Shiio 1980]
- GMP (activates 2-oxoglutarate dehydrogenase complex); Dictyostelium discoideum [Heckert 1989]
- GTP (activates 2-oxoglutarate dehydrogenase complex); Dictyostelium discoideum [Heckert 1989]
- inorganic phosphate; Solanum tuberosum [Strumilo 2005]
- NAD+ (stimulates); Homo sapiens [Gibson 2000]
- NH4+ (in synaptic mitochondria thioacetamide-induced encephalopathy produces an 84% increase in Vmax and a 35% decrease of KM for 2-oxoglutarate); Rattus norvegicus [Faff-Michalak 1993]
- phosphate; Escherichia coli, Sus scrofa, Bison bison [Strumilo 2005]
- spermine (enhances activity); Homo sapiens [Sheu 1999]
- TDP; Homo sapiens [Kumar 2003]
- thiamine (can reverse the loss in KGDHC in Alzheimer's disease patients); Homo sapiens [Gibson 2005]
- thiamine (in the brain stem and cerebellum, the enzyme activity is significantly increased by thiamine (400 mg/kg)); Rattus norvegicus [Tsepkova 2017]
- thiamine diphosphate (KGDHC is saturated with endogenous tightly bound thiamine diphosphate, but the addition of exogenous thiamine diphosphate to the reaction medium leads to a marked increase in KGDHC affinity to 2-oxoglutarate); Bison bison [Strumilo 2005]
- Trolox (can dramatically increase KGDHC in cultured cells); Homo sapiens [Gibson 2005]
- UDP (activates 2-oxoglutarate dehydrogenase complex); Dictyostelium discoideum [Heckert 1989]
- UTP (activates 2-oxoglutarate dehydrogenase complex); Dictyostelium discoideum [Heckert 1989]

Inhibitors (-):
- desuccinylation of the enzyme by SIRT5 inhibits the activity of the enzyme complex; Homo sapiens [Lu 2019]
- enzyme activity is reduced by 40% in PC12 cells treated with doxycyclin, which is reversible by deprenyl, monoamine oxidase-B-mediated enzyme inhibition, Ca2+ levels influence the NADH/NAD+ pool, which influences the enzyme; Homo sapiens [Kumar 2003]
- ethyl 4-[ethoxy(hydroxy)phosphoryl]-4-oxobutanoate and triethyl esters of succinyl phosphonate are ineffective; Bos taurus [Bunik 2005]
- inhibition of the alpha-ketoglutarate dehydrogenase complex alters mitochondrial function and cellular calcium regulation; Homo sapiens [Huang 2003]
- the enzyme is targeted for ubiquitination-dependent degradation in mitochondria by binding of Siah2, the RING finger ubiquitin-protein isopeptide ligase 2, encoded by gene siah2; Homo sapiens [Habelhah 2004]
- ((+/-)-2-[4-((3-chloro-5-(trifluoromethyl)-2-pyridyl)oxy)-phenoxy]propionic acid) (i.e. haloxyfop, grass-specific herbicide); Zea mays [Cho 1988]
- (R)-2-amino-3-((1,1,2,2-tetrafluoroethyl)thio)propanoic acid (inactivates); Homo sapiens [Gibson 2005]
- 1,2,3,4-tetrahydroisoquinoline (IC50: 18.2); Rattus norvegicus [McNaught 1995]
- 1-Methyl-4-phenyl-1,2,3,6-tetrahydropyridine; Homo sapiens [Gibson 2000]
- 1-methyl-4-phenylpyridine (i.e. MPP+); Homo sapiens [Gibson 2005]
- 1-methyl-4-phenylpyridinium; Homo sapiens [Gibson 2000]
- 1-methyl-4-phenylpyridinium (IC50: 18.9 mM); Rattus norvegicus [McNaught 1995]
- 1-oxo-3-carboxypropylphosphonic acid methyl ester; Escherichia coli, Pigeon [Biryukov 1996]
- 2-oxo-3-methyl-n-valeric acid (inhibition of the 2-oxoglutarate dehydrogenase enzyme complex in vivo and in situ, after 40 min 25% inhibition at 10 mM, 46% at 20 mM, after 80 min 58% inhibition at 10 mM, 80% at 20 mM, inhibition does not affect the mitochondrial membrane potential); Homo sapiens [Huang 2003]
- 2-oxo-3-methylpentanoate (2-oxoglutarate dehydrogenase complex); Sus scrofa [Kanzaki 1969]
- 2-oxoglutarate (2-oxoglutarate dehydrogenase complex); Sus scrofa [Kanzaki 1969]
- 2-oxoglutarate (substrate inhibition above 4 mM); Azotobacter vinelandii [Bunik 2000]
- 2-Oxoisohexanoate (2-oxoglutarate dehydrogenase complex); Sus scrofa [Kanzaki 1969]
- 2-oxoisopentanoate (2-oxoglutarate dehydrogenase complex); Sus scrofa [Kanzaki 1969]
- 3-nitropropionic acid; Homo sapiens [Gibson 2005]
- 3-NP; Mus musculus [Gibson 2005]
- 4-[(2-carboxyethoxy)(hydroxy)phosphoryl]-4-oxobutanoic acid (0.01 mM completely inhibits even in the presence of a 200fold higher concentration of its substrate 2-oxoglutarate); Bos taurus [Bunik 2005]
- 4-[(2-carboxyethoxy)(hydroxy)phosphoryl]-4-oxobutanoic acid (0.01 mM produce 70% inhibition); Homo sapiens [Bunik 2005]
- 4-[ethoxy(hydroxy)phosphoryl]-4-oxobutanoic acid (0.01 mM completely inhibits even in the presence of a 200fold higher concentration of its substrate 2-oxoglutarate); Bos taurus [Bunik 2005]
- 4-[ethoxy(hydroxy)phosphoryl]-4-oxobutanoic acid (0.01 mM produce 70% inhibition); Homo sapiens [Bunik 2005]
- 4-hydroxy-2-nonenal; Homo sapiens [Sheu 1999]
- 4-oxo-4-phosphonobutanoic acid (0.01 mM completely inhibits even in the presence of a 200fold higher concentration of its substrate 2-oxoglutarate); Bos taurus [Bunik 2005]
- 4-oxo-4-phosphonobutanoic acid (0.01 mM produce 70% inhibition); Homo sapiens [Bunik 2005]
- 4-oxo-4-phosphonobutanoic acid (affects (1-13C)glucose and (U-13C)glutamate metabolism, phosphonoethyl and carboxy ethyl ester reduce the concentration of aspartate, alanine and gamma-aminobutyric acid, phosphonoethyl ester reduces gluthatione content, carboxy ethyl ester reduces the intracellular concentration of valine and leucine); Mus musculus [Santos 2006]
- 7-(1-hydroxy-2-aminoethyl)-3,4-dihydro-5-hydroxy-2H-1,4-benzothiazine-3-carboxylic acid (time-dependent inhibition of the 2-oxoglutarate dehydrogenase complex appears to be related to the oxidation of 7-(1-hydroxy-2-aminoethyl)-3,4-dihydro-5-hydroxy-2H-1,4-benzothiazine-3-carboxylic acid, catalyzed by an unknown component of the inner mitochondrial membrane, to electrophilic intermediates which bind covalently to active site cysteinyl residues of the enzyme complex); Rattus norvegicus [Xin 2000]
- 7-(2-aminoethyl)-3,4-dihydro-5-hydroxy-2H-1,4-benzothiazine-3-carboxylic acid (may be an endotoxin that contributes to the alpha-oxoglutarate dehydrogenase and complex I defects in Parkinsons disease, the inhibition of the 2-oxoglutarate dehydrogenase complex is dependent on the oxidation of 7-(2-aminoethyl)-3,4-dihydro-5-hydroxy-2H-1,4-benzothiazine-3-carboxylic acid, catalyzed by an unknown constituent of the inner mitochondrial membrane, to an electrophilic o-quinone imine that covalently modifies active site sulfhydryl residues); Rattus norvegicus [Shen 2000]
- acetaldehyde (2-oxoglutarate dehydrogenase complex); Saccharomyces cerevisiae [Hirabayashi 1972]
- ADP (the Sa0.5 for ADP in the absence of Ca2+ decreases as ionic strength increases. In the presence of calcium and 0.2 M ionic strength, ADP has no effect on 2-oxoglutarate dehydrogenase complex activity); Sus scrofa [Pawelczyk 1992]
- amyloid-beta peptide; Homo sapiens [Gibson 2005]
- arsenite (probably bind the dithiol group in the lipoic acid); Sus scrofa [Sanadi 1969]
- ATP; Homo sapiens [Gibson 2000]
- ATP (2-oxoglutarate dehydrogenase complex); Dictyostelium discoideum [Heckert 1989]
- ATP (inhibits KGDHC in the heart); Sus scrofa [Strumilo 2005]
- ATP (inhibits KGDHC in the kidney, in adrenals the effect is rather weak); Bos taurus [Strumilo 2005]
- ATP (the magnitude of inhibition by ATP is not influenced by changes in ionic strength in the absence of calcium. In the presence of Ca2+, increases in ionic strength lower the inhibitory effects of ATP. The S0.5 for ATP in both presence and absence of Ca2+ is not affected by changes in ionic strength in the range of 0.1-0.2 M); Sus scrofa [Pawelczyk 1992]
- ATP (weakly inhibits in breast muscles); Columba livia [Strumilo 2005]
- Benzene-1,3-dicarboxylate; Sus scrofa [Majamaa 1985]
- Benzene-1,4-dicarboxylate; Sus scrofa [Majamaa 1985]
- Ca2+ (0.01 mM, decreases the concentration of 2-oxoglutarate required for half-maximal activity, inhibition at higher concentrations); Homo sapiens [Gibson 2000]
- Cd2+ (probably bind the dithiol group in the lipoic acid); Sus scrofa [Sanadi 1969]
- cis-aconitate (2-oxoglutarate dehydrogenase complex); Aspergillus niger [Meixner-Monori 1985]
- cis-aconitate 2-oxoglutarate dehydrogenase complex; [Brevibacterium] flavum [Shiio 1980]
- cisplatin (treatment with 0.05 or 0.1 mM for 3 h, followed by removal of cisplatin from the medium for 24 h, results in a pronounced loss of activity, both in mitochondrial aspartate aminotransferase-transfected cells and control cells, exposure to 0.1 mM results in a significantly greater loss of activity in mitochondrial aspartate aminotransferase-transfected cells than in control cells); Sus scrofa [Zhang 2006]
- ethyl 4-[ethoxy(hydroxy)phosphoryl]-4-oxobutanoate (only inhibitory after preincubation, release of charged groups by cellular esterases and activation in intact cells); Homo sapiens [Bunik 2005]
- glyoxylate (2-oxoglutarate dehydrogenase complex); Escherichia coli, Sus scrofa, Saccharomyces cerevisiae [Gupta 1980, Hirabayashi 1972]
- H2O2; Homo sapiens [Sheu 1999, Kumar 2003]
- H2O2 (1 h treatment with H2O2 decreases KGDHC activity); Homo sapiens [Shi 2008]
- H2O2 (addition outside of cells reduces KGDHC activity in proportion to the increase in reactive oxygen species); Homo sapiens [Gibson 2005]
- H2O2 (ca. 300 times less effective than mono-N-chloramine); Sus scrofa [Jeitner 2005]
- H2O2 (inhibits lysate KGDHC in a concentration- and time-dependent manner, inhibitory effect reversed by addition of dithiothreitol); Mus musculus [Jeitner 2005]
- H2O2 (oxidative damage to KGDHC); Saccharomyces cerevisiae [Gibson 2005]
- HNE; Homo sapiens [Gibson 2005]
- hydrogen peroxide (the E2 subunit of alpha-ketoglutarate dehydrogenase is reversibly glutathionylated and inhibited by 0.025 mM hydrogen peroxide, the enzyme is maximally inhibited (about 45%) 5.0 min after the addition of H2O2); Rattus norvegicus [Applegate 2008]
- hypochlorous acid (concentration-dependent monophasic inhibition); Mus musculus [Jeitner 2005]
- hypochlorous acid (inhibits at concentrations ca. 50 times less than the effective mono-N-chloramine concentrations; myeloperoxidase product, inhibition of the alpha-ketoglutarate dehydrogenase multienzyme complex in vitro); Sus scrofa [Jeitner 2005]
- hypochlorous acid (myeloperoxidase product, inhibition of the alpha-ketoglutarate dehydrogenase multienzyme complex in vivo); Homo sapiens [Jeitner 2005]
- Isoquinoline (IC50: 6.5 mM); Rattus norvegicus [McNaught 1995]
- isoquinoline derivative; Homo sapiens [Gibson 2005]
- K+ (50 mM, 56% inhibition, 2-oxoglutarate dehydrogenase complex); Aspergillus niger [Meixner-Monori 1985]
- K+ 50 mM KCl, 63% inhibition of the 2-oxoglutarate dehydrogenase complex; [Brevibacterium] flavum [Shiio 1980]
- KMV (inhibits KGDHC in PC-12 cells and does not alter mitochondrial membrane potential, but is associated with the release of cytochrome-c from mitochondria into the cytosol, reduction in basal cytosolic Ca2+, and diminishing endoplasmic reticulum calcium stores); Rattus norvegicus [Gibson 2005]
- KMV (severely inhibits KGDHC activity); Mus musculus [Gibson 2005]
- mono-N-chloramine (inhibits both lysate and in situ KGDHC activities in a concentration-dependent manner in three distinct phases); Mus musculus [Jeitner 2005]
- mono-N-chloramine (inhibits in a time- and concentration-dependent manner; myeloperoxidase product, inhibition of the alpha-ketoglutarate dehydrogenase multienzyme complex in vitro); Sus scrofa [Jeitner 2005]
- mono-N-chloramine (myeloperoxidase product, inhibition of the alpha-ketoglutarate dehydrogenase multienzyme complex in vivo); Homo sapiens [Jeitner 2005]
- N-methyl-1,2,3,4-tetrahydroisoquinoline (IC50: 2 mM); Rattus norvegicus [McNaught 1995]
- N-methylisoquinolinium; Rattus norvegicus [McNaught 1995]
- N-n-propylisoquinolinium (IC50: 3 mM); Rattus norvegicus [McNaught 1995]
- Na+ (50 mM, 48% inhibition, 2-oxoglutarate dehydrogenase complex); Aspergillus niger [Meixner-Monori 1985]
- Na+ 50 mM NaCl, 34% inhibition of the 2-oxoglutarate dehydrogenase complex; [Brevibacterium] flavum [Shiio 1980]
- Na2HPO4 50 mM KCl, 38% inhibition of the 2-oxoglutarate dehydrogenase complex; [Brevibacterium] flavum [Shiio 1980]
- Na2SO4 50 mM KCl, 4.5% inhibition of the 2-oxoglutarate dehydrogenase complex; [Brevibacterium] flavum [Shiio 1980]
- NADH; Dictyostelium discoideum, Komagataeibacter xylinus, Homo sapiens [Heckert 1989, Kornfeld 1977, Gibson 2000]
- NADH (0.1 mM, 50% inhibition. 0.2 mM AMP completely overcomes the inhibition); Acinetobacter sp. [Weitzman 1972]
- NADH (2-oxoglutarate dehydrogenase complex); Aspergillus niger [Meixner-Monori 1985]
- NADH (allosteric inhibition); Bos taurus, Columba livia [Strumilo 2005]
- NADH (allosteric inhibitor, inhibition relieved by micromolar Ca2+ and ADP); Bos taurus [Gibson 2005]
- NADH (directly inhibits the partial reaction catalyzed by the resolved 2-oxoglutarate dehydrogenase component. Ca2+, ADP or NAD+ decrease NADH inhibition); Bos taurus [Lawlis 1981]
- NADH 2-oxoglutarate dehydrogenase complex; [Brevibacterium] flavum, Acinetobacter lwoffii [Shiio 1980, Parker 1973]
- NADPH 2-oxoglutarate dehydrogenase complex; [Brevibacterium] flavum [Shiio 1980]
- NEM (prevents desuccinylation of the 2-oxoglutarate dehydrogenase complex); Komagataeibacter xylinus [De Kok 1980]
- NH4+; Homo sapiens [Gibson 2000]
- NH4+ (3 mM NH4Cl, enzyme activity in nonsynaptic mitochondria: 21% decrease of Vmax, 35% decrease of Km for 2-oxoglutarate. In synaptic mitochondria thioacetamide-induced encephalopathy produces an 84% increase in Vmax and a 35% decrease of KM for 2-oxoglutarate); Rattus norvegicus [Faff-Michalak 1993]
- NH4+ (50 mM, 70% inhibition, 2-oxoglutarate dehydrogenase complex); Aspergillus niger [Meixner-Monori 1985]
- NH4+ 50 mM NH4Cl, 21% inhibition of the 2-oxoglutarate dehydrogenase complex; [Brevibacterium] flavum [Shiio 1980]
- oxalacetate (2-oxoglutarate dehydrogenase complex); Aspergillus niger [Meixner-Monori 1985]
- oxalacetate 2-oxoglutarate dehydrogenase complex; [Brevibacterium] flavum [Shiio 1980]
- palmitoyl-CoA (is 10-fold less potent than phytanoyl-CoA, no inhibitory effect up to 0.3 mM); Rattus norvegicus [Bunik 2006]
- phytanoyl-CoA (is 10-fold more potent than palmitoyl-CoA, no inhibitory effect up to 0.3 mM); Rattus norvegicus [Bunik 2006]
- Pyridine-2,4-dicarboxylate; Sus scrofa [Majamaa 1985]
- Pyridine-2,5-dicarboxylate; Sus scrofa [Majamaa 1985]
- pyruvate 2-oxoglutarate dehydrogenase complex; [Brevibacterium] flavum [Shiio 1980]
- reactive oxygen species; Mesocricetus auratus, Mus musculus [Gibson 2005]
- reactive oxygen species (aconitase in the Krebs cycle is more vulnerable than alpha-KGDH to reactive oxygen species, alpha-KGDH can generate reactive oxygen species during its catalytic function, which is regulated by the NADH/NAD+ ratio, as long as alpha-KGDH is functional NADH generation in the Krebs cycle is maintained); Rattus norvegicus [Tretter 2005]
- reactive oxygen species (alpha-KGDH can generate reactive oxygen species during its catalytic function, which is regulated by the NADH/NAD+ ratio, formation by alpha-KGDH is attributed to the E3 subunit); Mus musculus [Tretter 2005]
- salsolinol; Rattus norvegicus [McNaught 1995]
- succinate (2-oxoglutarate dehydrogenase complex); Aspergillus niger [Meixner-Monori 1985]
- succinyl phosphonate; Escherichia coli, Pigeon, Homo sapiens [Biryukov 1996, Lu 2019]
- succinyl phosphonate (potent, slow-binding inhibitor of the 2-oxoglutarate dehydrogenase complex, complete inhibition at 0.1 mM); Solanum tuberosum [Araujo 2008]
- succinyl phosphonate (specific inhibitor of cellular KGDHC, 20% inhibition at 0.2 mM); Rattus norvegicus [Zuendorf 2009]
- succinyl phosphonate (synthetic analog of 2-oxoglutarate); Arabidopsis thaliana, Rattus norvegicus [Araujo 2013]
- succinyl phosphonate carboxy ethyl ester (potent, slow-binding inhibitor of the 2-oxoglutarate dehydrogenase complex, complete inhibition at 0.1 mM); Solanum tuberosum [Araujo 2008]
- succinyl phosphonate diethyl ester (poor inhibitor of the 2-oxoglutarate dehydrogenase complex); Solanum tuberosum [Araujo 2008]
- succinyl phosphonate phosphono ethyl ester (poor inhibitor of the 2-oxoglutarate dehydrogenase complex); Solanum tuberosum [Araujo 2008]
- succinyl phosphonate triethyl ester; Solanum tuberosum [Araujo 2008]
- succinyl phosphonate triethyl ester (specific inhibitor of cellular KGDHC, 44% inhibition at 0.5 mM); Rattus norvegicus [Zuendorf 2009]
- succinyl-CoA; Dictyostelium discoideum, Komagataeibacter xylinus [Heckert 1989, Kornfeld 1977]
- succinyl-CoA 2-oxoglutarate dehydrogenase complex; [Brevibacterium] flavum [Shiio 1980]
- triethyl ester of succinyl phosphonate (only inhibitory after preincubation, release of charged groups by cellular esterases and activation in intact cells); Homo sapiens [Bunik 2005]
- Tris-HCl 50 mM, 26% inhibition of the 2-oxoglutarate dehydrogenase complex; [Brevibacterium] flavum [Shiio 1980]
- tryptamine-4,5-dione (rapid inhibition, 87.7% reduced activity at 0.1 mM, inhibition is blocked by reduced glutathione or cysteine at large molar excess, ascorbate protects partially, inhibition is not affected by catalase and superoxide dismutase); Rattus norvegicus [Jiang 2002]
- tryptamine-4,5-dione (strongly inhibits); Rattus norvegicus [Gibson 2005]
- Valproic acid; Homo sapiens [Gibson 2000]
- Zn2+ (inhibition of the 2-oxoglutarate dehydrogenase complex requires enzyme cycling and is reversed by EDTA. Reversibility is inversely related to the duration of exposure and the concentration of Zn2+. Physiological free Zn2+ may modulate hepatic mitochondrial respiration by reversible inhibition of the 2-oxoglutarate dehydrogenase complex); Sus scrofa [Brown 2000]
- Zn2+ (may play a role in the inhibition of alpha-KGDH during ischemia or reperfusion, is present in elavated concentrations in such cells); Rattus norvegicus [Tretter 2005]

Ki:
- 0.00037 mM for Zn2+; Sus scrofa [Brown 2000]
- 0.003 mM for succinyl-CoA; Komagataeibacter xylinus [Kornfeld 1977]
- 0.004 mM for succinyl-CoA (2-oxoglutarate dehydrogenase complex); Dictyostelium discoideum [Heckert 1989]
- 0.018 mM for NADH (2-oxoglutarate dehydrogenase complex); Dictyostelium discoideum [Heckert 1989]
- 0.02 mM for NADH (competitive inhibition with respect to NAD+, 2-oxoglutarate dehydrogenase complex); Komagataeibacter xylinus [Kornfeld 1977]
- 0.4 mM for Pyridine-2,4-dicarboxylate; Sus scrofa [Majamaa 1985]
- 0.5 mM for Benzene-1,3-dicarboxylate; Sus scrofa [Majamaa 1985]
- 1.1 mM for Benzene-1,4-dicarboxylate; Sus scrofa [Majamaa 1985]
- 1.64 mM for glyoxylate; Sus scrofa [Gupta 1980]
- 1.7 mM for glyoxylate; Escherichia coli [Gupta 1980]
- 3 mM for Pyridine-2,5-dicarboxylate; Sus scrofa [Majamaa 1985]
- 3.3 mM for glyoxylate (2-oxoglutarate dehydrogenase complex); Saccharomyces cerevisiae [Hirabayashi 1972]
- 7.2 mM for acetaldehyde (2-oxoglutarate dehydrogenase complex); Saccharomyces cerevisiae [Hirabayashi 1972]

IC50:
- 18.2 mM for 1,2,3,4-tetrahydroisoquinoline (IC50: 18.2 mM); Rattus norvegicus [McNaught 1995]
- 18.9 mM for 1-methyl-4-phenylpyridinium (IC50: 18.9 mM); Rattus norvegicus [McNaught 1995]
- 2 mM for N-methyl-1,2,3,4-tetrahydroisoquinoline (IC50: 2 mM); Rattus norvegicus [McNaught 1995]
- 3 mM for N-n-propylisoquinolinium (IC50: 3 mM); Rattus norvegicus [McNaught 1995]
- 6.5 mM for Isoquinoline (IC50: 6.5 mM); Rattus norvegicus [McNaught 1995]

KM:
- kinetic study, reaction of 2-oxoglutarate dehydrogenase complex; Bos taurus [Strumilo 2002]
- the Hill coefficient for 2-oxoglutarate and NAD at 0.2 M ionic strength is 1.0, whereas at 0.05 M ionic strength it is 0.85 and 1.2 for 2-oxoglutarate and NAD, respectively, pH 7.8, 30°C; Sus scrofa [Pawelczyk 1992]
- two substrate-binding modes are revealed at different degrees of saturation of the enzyme with 2-oxoglutarate. At low substrate concentrations, 0.001-0.01 mM, the binding mainly depends on the interaction of the enzyme with the substrate carbonyl groups. At 0.1-1 mM the relative contribution of the 2-oxo group in the binding increases; Azotobacter vinelandii [Bunik 2000]
- 0.0025 mM for 2-oxoglutarate (mutant H298T, pH not specified in the publication, temperature not specified in the publication); Escherichia coli [Shim 2011]
- 0.00261 mM for 2-oxoglutarate (wild-type, pH not specified in the publication, temperature not specified in the publication); Escherichia coli [Shim 2011]
- 0.00273 mM for 2-oxoglutarate (mutant H260E/H298N, pH not specified in the publication, temperature not specified in the publication); Escherichia coli [Shim 2011]
- 0.0032 mM for CoA (S0.5 value, 0.15 M ionic strength, pH 7.8, 30°C); Sus scrofa [Pawelczyk 1992]
- 0.00341 mM for 2-oxoglutarate (mutant H298L, pH not specified in the publication, temperature not specified in the publication); Escherichia coli [Shim 2011]
- 0.0035 mM for CoA (S0.5 value, 0.10 M ionic strength, pH 7.8, 30°C); Sus scrofa [Pawelczyk 1992]
- 0.0042 mM for CoA (S0.5 value, 0.05 M ionic strength, pH 7.8, 30°C); Sus scrofa [Pawelczyk 1992]
- 0.0042 mM for CoA (S0.5 value, 0.20 M ionic strength, pH 7.8, 30°C); Sus scrofa [Pawelczyk 1992]
- 0.0063 mM for 2-oxovalerate (mutant H298L, pH not specified in the publication, temperature not specified in the publication); Escherichia coli [Shim 2011]
- 0.00702 mM for 2-oxovalerate (mutant H298D, pH not specified in the publication, temperature not specified in the publication); Escherichia coli [Shim 2011]
- 0.00896 mM for 2-oxovalerate (mutant H298V, pH not specified in the publication, temperature not specified in the publication); Escherichia coli [Shim 2011]
- 0.013 mM for 2-oxoglutarate; Sus scrofa [Sanadi 1969]
- 0.0153 mM for 2-oxovalerate (mutant H298T, pH not specified in the publication, temperature not specified in the publication); Escherichia coli [Shim 2011]
- 0.0163 mM for 2-oxovalerate (wild-type, pH not specified in the publication, temperature not specified in the publication); Escherichia coli [Shim 2011]
- 0.017 mM for 2-oxoglutarate (component E1, pH 7.5, 37°C); Homo sapiens [Nemeria 2018a]
- 0.0198 mM for CoA (S0.5 value, pH 7.5, temperature not specified in the publication); Sus scrofa [Strumilo 2015]
- 0.023 mM for CoA (overall reaction, enzyme from euthermic animals, 22°C, pH 7.8); Urocitellus richardsonii [Green 2020]
- 0.0249 mM for NAD+ (S0.5 value, Hill coefficient 0.4, pH 7.5, temperature not specified in the publication); Sus scrofa [Strumilo 2015]
- 0.026 mM for CoA (overall reaction, enzyme from euthermic animals, 37°C, pH 7.8); Urocitellus richardsonii [Green 2020]
- 0.028 mM for CoA (overall reaction, enzyme from euthermic animals, 5°C, pH 7.8); Urocitellus richardsonii [Green 2020]
- 0.031 mM for NAD+ (S0.5 value, 0.05 M ionic strength, pH 7.8, 30°C); Sus scrofa [Pawelczyk 1992]
- 0.038 mM for NAD+ (S0.5 value, 0.10 M ionic strength, pH 7.8, 30°C); Sus scrofa [Pawelczyk 1992]
- 0.05 mM for NAD+ (S0.5 value, 0.15 M ionic strength, pH 7.8, 30°C); Sus scrofa [Pawelczyk 1992]
- 0.06 mM for 2-oxoglutarate (overall activity of the complex, presence of Ca2+, absence of NADH, 30°C, pH not specified in the publication); Sus scrofa [Armstrong 2014]
- 0.06 mM for NAD+ (S0.5 value, 0.20 M ionic strength, pH 7.8, 30°C); Sus scrofa [Pawelczyk 1992]
- 0.065 mM for CoA (overall reaction, enzyme from hibernating animals, 37°C, pH 7.8); Urocitellus richardsonii [Green 2020]
- 0.067 mM for CoA (overall reaction, enzyme from hibernating animals, 5°C, pH 7.8); Urocitellus richardsonii [Green 2020]
- 0.07 mM for 2-oxoglutarate (in presence of 0.0045 mM Ca2+); Neurospora crassa [Bessam 1989]
- 0.075 mM for CoA (overall reaction, enzyme from hibernating animals, 22°C, pH 7.8); Urocitellus richardsonii [Green 2020]
- 0.08 mM for 2-oxoglutarate (activity of component E1, presence of Ca2+, absence of NADH, 30°C, pH not specified in the publication); Sus scrofa [Armstrong 2014]
- 0.09 mM for NAD+ (overall reaction, enzyme from hibernating animals, 5°C, pH 7.8); Urocitellus richardsonii [Green 2020]
- 0.1 mM for 2-oxoglutarate; Escherichia coli [Gupta 1980]
- 0.107 mM for 2-oxoadipate (component E1, pH 7.5, 37°C); Homo sapiens [Nemeria 2018a]

References:
[Heckert 1989] Heckert, L.L.; Butler, M.H.; Reimers, J.M.; Albe, K.R.; Wright, B.E. Purification and characterization of the 2-oxoglutarate dehydrogenase complex from Dictyostelium discoideum (1989), J. Gen. Microbiol., 135, 155-161.
[Bessam 1989] Bessam, H.; Mareck, A.M.; Foucher, B. Neurospora crassa alpha-ketoglutarate dehydrogenase complex: description, resolution of components and catalytic properties (1989), Biochim. Biophys. Acta, 990, 66-72.
[Sanadi 1969] Sanadi, D.R. alpha-Ketoglutarate dehydrogenase from pig heart (1969), Methods Enzymol., 13, 52-55.
[Cho 1988] Cho, H.Y.; Widholm, J.M.; Slife, F.W. Haloxyfop inhibition of the pyruvate and the alpha-ketoglutarate dehydrogenase complexes of corn (Zea mays L.) and soybean (Glycine max [L.] Merr.) (1988), Plant Physiol., 87, 334-340.
[Majamaa 1985] Majamaa, K.; Turpeenniemi-Hujanen, T.M.; Latipää, P.; Gunzler, V.; Hanauske-Abel, H.M.; Hassinen, I.E.; Kivirikko, K.I. Differences between collagen hydroxylases and 2-oxoglutarate dehydrogenase in their inhibition by structural analogues of 2-oxoglutarate (1985), Biochem. J., 229, 127-133.
[Meixner-Monori 1985] Meixner-Monori, B.; Kubicek, C.P.; Habison, A.; Kubicek-Pranz, E.M.; Roehr, M. Presence and regulation of the alpha-ketoglutarate dehydrogenase multienzyme complex in the filamentous fungus Aspergillus niger (1985), J. Bacteriol., 161, 265-271.
[Lawlis 1981] Lawlis, V.B.; Roche, T.E. Inhibition of bovine kidney alpha-ketoglutarate dehydrogenase complex by reduced nicotinamide adenine dinucleotide in the presence or absence of calcium ion and effect of adenosine 5'-diphosphate on reduced nicotinamide adenine dinucleotide inhibition (1981), Biochemistry, 20, 2319-2324.
[Shiio 1980] Shiio, I.; Ujigawa-Takeda, U. Presence and regulation of alphe-ketoglutarate dehydrogenase complex in a glutamate-producing bacterium Brevibacterium flavum (1980), Agric. Biol. Chem., 44, 1897-1904.
[De Kok 1980] De Kok, A.; Kornfeld, S.; Benziman, M.; Milner, Y. Subunit composition and partial reactions of the 2-oxoglutarate dehydrogenase complex of Acetobacter xylinum (1980), Eur. J. Biochem., 106, 49-58.
[Gupta 1980] Gupta, S.C.; Dekker, E.E. Evidence for the identity and some comparative properties of alpha-ketoglutarate and 2-keto-4-hydroxyglutarate dehydrogenase activity (1980), J. Biol. Chem., 255, 1107-1112.
[Kornfeld 1977] Kornfeld, S.; Benziman, M.; Milner, Y. alpha-Ketoglutarate dehydrogenase complex of Acetobacter xylinum. Purification and regulatory properties (1977), J. Biol. Chem., 252, 2940-2947.
[Parker 1973] Parker, M.G.; Weitzman, P.D.J. The purification and regulatory properties of alpha-oxoglutarate dehydrogenase from Acinetobacter lwoffi (1973), Biochem. J., 135, 215-223.
[Kanzaki 1969] Kanzaki, T.; Hayakawa, T.; Hamada, M.; Fukuyoshi, Y.; Koike, M. Mammalian alpha-keto acid dehydrogenase complexes. IV. Substrate specificities and kinetic properties of the pig heart pyruvate and 2-oxoglutarate dehydrogenase complexes (1969), J. Biol. Chem., 244, 1183-1187.
[Hirabayashi 1972] Hirabayashi, T.; Harada, T. Inhibition of the alpha-ketoglutarate dehydrogenase complex from baker's yeast by acetaldehyde and glyoxylate (1972), Agric. Biol. Chem., 36, 1249-1251.
[Weitzman 1972] Weitzman, P.D.J. Regulation of alpha-ketoglutarate dehydrogenase activity in Acinetobacter (1972), FEBS Lett., 22, 323-326.
[Hirabayashi 1971] Hirabayashi, T.; Harada, T. Isolation and properties of alpha-ketoglutarate dehydrogenase complex from bakers yeast (Saccharomyces cerevisiae) (1971), Biochem. Biophys. Res. Commun., 45, 1369-1375.
[Brown 2000] Brown, A.M.; Kristal, B.S.; Effron, M.S.; Shestopalov, A.I.; Ullucci, P.A.; Sheu, K.F.; Blass, J.P.; Cooper, A.J. Zn2+ inhibits alpha-ketoglutarate-stimulated mitochondrial respiration and the isolated alpha-ketoglutarate dehydrogenase complex (2000), J. Biol. Chem., 275, 13441-13447.
[Shen 2000] Shen, X.M.; Li, H.; Dryhurst, G. Oxidative metabolites of 5-S-cysteinyldopamine inhibit the alpha-ketoglutarate dehydrogenase complex: possible relevance to the pathogenesis of Parkinson's disease (2000), J. Neural Transm., 107, 959-978.
[Xin 2000] Xin, W.; Shen, X.M.; Li, H.; Dryhurst, G. Oxidative metabolites of 5-S-cysteinylnorepinephrine are irreversible inhibitors of mitochondrial complex I and the alpha-ketoglutarate dehydrogenase and pyruvate dehydrogenase complexes: possible implications for neurodegenerative brain disorders (2000), Chem. Res. Toxicol., 13, 749-760.
[McNaught 1995] McNaught, K.S.; Altomare, C.; Cellamare, S.; Carotti, A.; Thull, U.; Carrupt, P.A.; Testa, B.; Jenner, P.; Marsden, C.D. Inhibition of alpha-ketoglutarate dehydrogenase by isoquinoline derivatives structurally related to 1-methyl-4-phenyl-1,2,3,6-tetrahydropyridine (MPTP) (1995), NeuroReport, 6, 1105-1108.
[Faff-Michalak 1993] Faff-Michalak, L.; Albrecht, J. The two catalytic components of the 2-oxoglutarate dehydrogenase complex in rat cerebral synaptic and nonsynaptic mitochondria: Comparison of the response to in vitro treatment with ammonia, hyperammonemia, and hepatic encephalopathy (1993), Neurochem. Res., 18, 119-123.
[Gibson 2000] Gibson, G.E.; Park, L.C.H.; Sheu, K.F.R.; Blass, J.P.; Calingasan, N.Y. The alpha-ketoglutarate dehydrogenase complex in neurodegeneration (2000), Neurochem. Int., 36, 97-112.
[Sheu 1999] Sheu, K.F.R.; Blass, J.P. The alpha-ketoglutarate dehydrogenase complex (1999), Ann. N. Y. Acad. Sci., 893, 61-78.
[Biryukov 1996] Biryukov, A.I.; Bunik, V.I.; Zhukov, Y.N.; Khurs, E.N.; Khomutov, R.M. Succinyl phosphonate inhibits alpha-ketoglutarate oxidative decarboxylation, catalyzed by alpha-ketoglutarate dehydrogenase complexes from E. coli and pigeon breast muscle (1996), FEBS Lett., 382, 167-170.
[Bunik 2000] Bunik, V.; Westphal, A.H.; de Kok, A. Kinetic properties of the 2-oxoglutarate dehydrogenase complex from Azotobacter vinelandii evidence for the formation of a precatalytic complex with 2-oxoglutarate (2000), Eur. J. Biochem., 267, 3583-3591.
[Huang 2003] Huang, H.M.; Zhang, H.; Xu, H.; Gibson, G.E. Inhibition of the alpha-ketoglutarate dehydrogenase complex alters mitochondrial function and cellular calcium regulation (2003), Biochim. Biophys. Acta, 1637, 119-126.
[Jiang 2002] Jiang, X.R.; Dryhurst, G. Inhibition of the alpha-ketoglutarate dehydrogenase and pyruvate dehydrogenase complexes by a putative aberrant metabolite of serotonin, tryptamine-4,5-dione (2002), Chem. Res. Toxicol., 15, 1242-1247.
[Kumar 2003] Kumar, M.J.; Nicholls, D.G.; Andersen, J.K. Oxidative alpha-ketoglutarate dehydrogenase inhibition via subtle elevations in monoamine oxidase B levels results in loss of spare respiratory capacity: implications for Parkinson's disease (2003), J. Biol. Chem., 278, 46432-46439.
[Habelhah 2004] Habelhah, H.; Laine, A.; Erdjument-Bromage, H.; Tempst, P.; Gershwin, M.E.; Bowtell, D.D.; Ronai, Z. Regulation of 2-oxoglutarate (alpha-ketoglutarate) dehydrogenase stability by the RING finger ubiquitin ligase Siah (2004), J. Biol. Chem., 279, 53782-53788.
[Strumilo 2002] Strumilo, S.; Czygier, M.; Kondracikowska, J.; Dobrzyn, P.; Czerniecki, J. Kinetic and spectral investigation of allosteric interaction of coenzymes with 2-oxo acid dehydrogenase complexes (2002), J. Mol. Struct., 614, 221-226.
[Jeitner 2005] Jeitner, T.M.; Xu, H.; Gibson, G.E. Inhibition of the alpha-ketoglutarate dehydrogenase complex by the myeloperoxidase products, hypochlorous acid and mono-N-chloramine (2005), J. Neurochem., 92, 302-310.
[Bunik 2005] Bunik, V.I.; Denton, T.T.; Xu, H.; Thompson, C.M.; Cooper, A.J.; Gibson, G.E. Phosphonate analogues of alpha-ketoglutarate inhibit the activity of the alpha-ketoglutarate dehydrogenase complex isolated from brain and in cultured cells (2005), Biochemistry, 44, 10552-10561.
[Zhang 2006] Zhang, L.; Cooper, A.J.; Krasnikov, B.F.; Xu, H.; Bubber, P.; Pinto, J.T.; Gibson, G.E.; Hanigan, M.H. Cisplatin-induced toxicity is associated with platinum deposition in mouse kidney mitochondria in vivo and with selective inactivation of the alpha-ketoglutarate dehydrogenase complex in LLC-PK1 cells (2006), Biochemistry, 45, 8959-8971.
[Strumilo 2005] Strumilo, S. Short-term regulation of the alpha-ketoglutarate dehydrogenase complex by energy-linked and some other effectors (2005), Biochemistry, 70, 726-729.
[Bunik 2006] Bunik, V.I.; Raddatz, G.; Wanders, R.J.; Reiser, G. Brain pyruvate and 2-oxoglutarate dehydrogenase complexes are mitochondrial targets of the CoA ester of the Refsum disease marker phytanic acid (2006), FEBS Lett., 580, 3551-3557.
[Santos 2006] Santos, S.S.; Gibson, G.E.; Cooper, A.J.; Denton, T.T.; Thompson, C.M.; Bunik, V.I.; Alves, P.M.; Sonnewald, U. Inhibitors of the alpha-ketoglutarate dehydrogenase complex alter [1-13C]glucose and [U-13C]glutamate metabolism in cerebellar granule neurons (2006), J. Neurosci. Res., 83, 450-458.
[Gibson 2005] Gibson, G.E.; Blass, J.P.; Beal, M.F.; Bunik, V. The alpha-ketoglutarate-dehydrogenase complex: a mediator between mitochondria and oxidative stress in neurodegeneration (2005), Mol. Neurobiol., 31, 43-63.
[Tretter 2005] Tretter, L.; Adam-Vizi, V. alpha-Ketoglutarate dehydrogenase: a target and generator of oxidative stress (2005), Philos. Trans. R. Soc. Lond. B Biol. Sci., 360, 2335-2345.
[Applegate 2008] Applegate, M.A.; Humphries, K.M.; Szweda, L.I. Reversible inhibition of alpha-ketoglutarate dehydrogenase by hydrogen peroxide: glutathionylation and protection of lipoic acid (2008), Biochemistry, 47, 473-478.
[Shi 2008] Shi, Q.; Xu, H.; Kleinman, W.A.; Gibson, G.E. Novel functions of the alpha-ketoglutarate dehydrogenase complex may mediate diverse oxidant-induced changes in mitochondrial enzymes associated with Alzheimers disease (2008), Biochim. Biophys. Acta, 1782, 229-238.
[Zuendorf 2009] Zuendorf, G.; Kahlert, S.; Bunik, V.I.; Reiser, G. alpha-Ketoglutarate dehydrogenase contributes to production of reactive oxygen species in glutamate-stimulated hippocampal neurons in situ (2009), Neuroscience, 158, 610-616.
[Araujo 2008] Araujo, W.L.; Nunes-Nesi, A.; Trenkamp, S.; Bunik, V.I.; Fernie, A.R. Inhibition of 2-oxoglutarate dehydrogenase in potato tuber suggests the enzyme is limiting for respiration and confirms its importance in nitrogen assimilation, (2008), Plant Physiol., 148, 1782-1796.
[Araujo 2013] Araujo, W.L.; Trofimova, L.; Mkrtchyan, G.; Steinhauser, D.; Krall, L.; Graf, A.; Fernie, A.R.; Bunik, V.I. On the role of the mitochondrial 2-oxoglutarate dehydrogenase complex in amino acid metabolism (2013), Amino Acids, 44, 683-700 .
[Armstrong 2014] Armstrong, C.T.; Anderson, J.L.; Denton, R.M. Studies on the regulation of the human E1 subunit of the 2-oxoglutarate dehydrogenase complex, including the identification of a novel calcium-binding site (2014), Biochem. J., 459, 369-381 .
[Shim 2011] Shim, d.a. .J.; Nemeria, N.S.; Balakrishnan, A.; Patel, H.; Song, J.; Wang, J.; Jordan, F.; Farinas, E.T. Assignment of function to histidines 260 and 298 by engineering the E1 component of the Escherichia coli 2-oxoglutarate dehydrogenase complex; substitutions that lead to acceptance of substrates lacking the 5-carboxyl group (2011), Biochemistry, 50, 7705-7709 .
[Nemeria 2018a] Nemeria, N.S.; Gerfen, G.; Yang, L.; Zhang, X.; Jordan, F. Evidence for functional and regulatory cross-talk between the tricarboxylic acid cycle 2-oxoglutarate dehydrogenase complex and 2-oxoadipate dehydrogenase on the L-lysine, L-hydroxylysine and L-tryptophan degradation pathways from studies in vitro (2018), Biochim. Biophys. Acta Bioenerg., 1859, 932-939 .
[Pawelczyk 1992] Pawelczyk, T.; Angielski, S. Effect of ionic strength on the regulatory properties of 2-oxoglutarate dehydrogenase complex (1992), Biochimie, 74, 171-176 .
[Strumilo 2015] Strumilo, S.; Bielska, M.; Kazaniecki, L.; Tylicki, A. Kinetic properties of pyruvate dehydrogenase and 2-oxoglutarate dehydrogenase complexes from a new source - the heart of wild boar Sus scrofa (2015), J. Evol. Biochem. Physiol., 51, 438-440 .
[Tsepkova 2017] Tsepkova, P.M.; Artiukhov, A.V.; Boyko, A.I.; Aleshin, V.A.; Mkrtchyan, G.V.; Zvyagintseva, M.A.; Ryabov, S.I.; Ksenofontov, A.L.; Baratova, L.A.; Graf, A.V.; Bunik, V.I. Thiamine induces long-term changes in amino acid profiles and activities of 2-oxoglutarate and 2-oxoadipate dehydrogenases in rat brain (2017), Biochemistry, 82, 723-736 .
[Green 2020] Green, S.R.; Storey, K.B. Regulation of the alpha-ketoglutarate dehydrogenasecomplex during hibernation in a small mammal, the Richardsons ground squirrel (Urocitellus richardsonii) (2020), Biochim. Biophys. Acta Proteins Proteom., 1868, 140448 .
[Lu 2019] Lu, X.; Yang, P.; Zhao, X.; Jiang, M.; Hu, S.; Ouyang, Y.; Zeng, L.; Wu, J. OGDH mediates the inhibition of SIRT5 on cell proliferation and migration of gastric cancer (2019), Exp. Cell Res., 382, 111483 .